Causal activity model. Organism: Neurospora crassa OR74A.

1. 15-cis-phytoene synthase activity, enabled by al-2 [PMID 11862485]
   2-trans,6-trans,10-trans-geranylgeranyl diphosphate(3-) => 15-cis-phytoene [PMID 11862485]
   part of: carotenoid biosynthetic process [PMID 11862485]

2. phytoene dehydrogenase activity, enabled by al-1 [PMID 11017770]
   15-cis-phytoene => all-trans-phytofluene [PMID 11017770]
   part of: carotenoid biosynthetic process [PMID 11017770]

3. phytoene dehydrogenase activity, enabled by al-1 [PMID 11017770]
   all-trans-phytofluene => zeta-carotene [PMID 11017770]
   part of: carotenoid biosynthetic process [PMID 11017770]

4. phytoene dehydrogenase activity, enabled by al-1 [PMID 11017770]
   zeta-carotene => neurosporene [PMID 11017770]
   part of: carotenoid biosynthetic process [PMID 11017770]

5. phytoene dehydrogenase activity, enabled by al-1 [PMID 11017770]
   neurosporene => lycopene [PMID 11017770]
   part of: carotenoid biosynthetic process [PMID 11017770]

6. lycopene beta cyclase activity, enabled by al-2 [PMID 11862485]
   lycopene => gamma-carotene [PMID 11017770, PMID 11862485]
   part of: carotenoid biosynthetic process [PMID 11862485]

7. lycopene beta cyclase activity, enabled by al-2 [PMID 11862485]
   gamma-carotene => beta-carotene [PMID 11862485]
   part of: carotenoid biosynthetic process [PMID 11862485]

8. phytoene dehydrogenase activity, enabled by al-1 [PMID 11017770]
   lycopene => all-trans-3,4-didehydrolycopene [PMID 11017770]
   part of: carotenoid biosynthetic process [PMID 11017770]

9. lycopene beta cyclase activity, enabled by al-2 [PMID 11862485]
   all-trans-3,4-didehydrolycopene => torulene [PMID 11862485]
   part of: carotenoid biosynthetic process [PMID 11862485]

10. dioxygenase activity, enabled by protein [PMID 17610084]
   torulene => 4'-apo-beta-carotenal [PMID 17610084]
   part of: carotenoid biosynthetic process [PMID 17610084]

11. aldehyde dehydrogenase (NAD+) activity, enabled by ylo-1 [PMID 18627463]
   4'-apo-beta-carotenal => neurosporaxanthin [PMID 18627463]
   part of: carotenoid biosynthetic process [PMID 18627463]

Gene products: al-1, al-2, ylo-1

Model: Carotenoid biosynthesis (N. crassa)